Reaction: H+ + NADPH + 1-Octanal <-> NADP+ + 1-Octanol (SABIO-RK)

Cryptococcus flavus: aldehyde reductase (EC 1.1.1.21).
  NADPH + H+ + 1-Octanal => NADP+ + 1-Octanol; rate law Michaelis-Menten; recombinant; pH 7, 25 °C; concentration(NADPH) 0.00022 M, Km(1-Octanal) 0.002 M, kcat/Km(1-Octanal) 7300 M^-1 s^-1, kcat 14.3 s^-1
Escherichia coli: alcohol dehydrogenase (NADP+) (EC 1.1.1.2), yqhD (Q46856). Source: Crystal structure of E.coli alcohol dehydrogenase YqhD: evidence of a covalently modified NADP coenzyme (PMID 15327949).
  1-Octanol + NADP+ => 1-Octanal + H+ + NADPH; recombinant; pH 7.7, 22 °C; concentration(NADP+) 0.0005 M, Km(1-Octanol) 0.026 ± 0.0075 M, kcat 0.001583 ± 0.0001667 s^-1, concentration(1-Octanol) 0 to 0.1 M, concentration(unknown compound) 6e-07 M, kcat/Km(1-Octanol) 0.06667 M^-1 s^-1
  NADP+ + 1-Octanol => H+ + 1-Octanal + NADPH; recombinant; pH 7.7, 22 °C; Km(NADP+) 1.7e-05 ± 3e-05 M, concentration(unknown compound) 1e-06 M, concentration(1-Octanol) 0.05 M, concentration(NADP+) 0 to 2e-05 M, kcat 0.0075 ± 0.00075 s^-1
Mycobacterium bovis: alcohol dehydrogenase (NADP+) (EC 1.1.1.2), adhC (P0A4X1). Source: Overexpression, purification and characterization of Mycobacterium bovis BCG alcohol dehydrogenase (PMID 10336611).
  H+ + 1-Octanal + NADPH => NADP+ + 1-Octanol; rate law Michaelis-Menten; recombinant; pH 7.3, 22 °C; Km(1-Octanal) 9e-06 ± 3e-06 M, kcat 4.9 ± 0.3 s^-1, concentration(NADPH) 0.00025 M, kcat/Km(1-Octanal) 5.55e+05 M^-1 s^-1
Mycobacterium smegmatis: alcohol dehydrogenase (NADP+) (EC 1.1.1.2), adhc1 (P0CH36). Source: Molecular and biochemical characterisation of Mycobacterium smegmatis alcohol dehydrogenase C (PMID 11257547).
  NADPH + H+ + 1-Octanal => 1-Octanol + NADP+; pH 7.3; concentration(NADPH) 0.00025 M, kcat/Km(1-Octanal) 1.26e+06 M^-1 s^-1, kcat 37.8 s^-1, Km(1-Octanal) 3e-05 M
Oryctolagus cuniculus: carbonyl reductase (NADPH) (EC 1.1.1.184).
  H+ + 1-Octanal + NADPH => 1-Octanol + NADP+; pH 5, 25 °C; concentration(NADPH) 8e-05 M, Km(1-Octanal) 0.00035 M, concentration(1-Octanal) 0 to 0.001 M
  NADPH + H+ + 1-Octanal => 1-Octanol + NADP+; pH 6, 25 °C; Km(1-Octanal) 0.00018 M, concentration(1-Octanal) 0 to 0.001 M, concentration(NADPH) 8e-05 M
Oryctolagus cuniculus: aldehyde reductase (EC 1.1.1.21).
  NADPH + 1-Octanal + H+ => 1-Octanol + NADP+; pH 6, 25 °C; Km(1-Octanal) 0.00063 M, concentration(1-Octanal) 0 to 0.001 M, concentration(NADPH) 8e-05 M
Rattus norvegicus: alcohol dehydrogenase (NADP+) (EC 1.1.1.2).
  H+ + 1-Octanal + NADPH => NADP+ + 1-Octanol; pH 6, 30 °C; concentration(NADPH) 0.0001 M, concentration(unknown compound) 0.05 mg/ml, Km(1-Octanal) 0.00021 M, Vmax 2.083e-06 katal g^-1